A drug group

Class
Neuropsychiatric agent
DG01478  Dopamine antagonist
DG01474  Dopamine D2-receptor antagonist
Gastrointestinal agent
DG01763  Propulsive
DG01489  5-HT3-receptor antagonist
DG01762  Antiemetic
DG01783  Benzamide type antiemetic
Metabolizing enzyme substrate
DG01644  CYP2D6 substrate
Metabolizing enzyme inhibitor
DG01645  CYP2D6 inhibitor

This drug group is Metoclopramide.
KEGG drug group DG00055

Members
D00726  Metoclopramide (JP18/INN)  <JP>
D02213  Metoclopramide hydrochloride (JAN)  <JP>
D05008  Metoclopramide hydrochloride (USP)  <US>

Comment
ATC code: A03FA01
